NAD+-Dependent Family of Sirtuins in Cerebral Ischemia and Preconditioning
The NAD+-Dependent Family of Sirtuins in Cerebral Ischemia and Preconditioning. Nathalie Khoury, et al. Antioxid Redox Signal. 2018 Mar 10;28(8):691-710. PMC5824497, FIG. 2.

The dynamic regulation of intracellular NAD+ levels. Intracellular NAD+ levels are highly dynamic and are regulated by NAD+-producing and NAD+-consuming pathways as well as by cellular respiration. Three NAD+-producing pathways have been identified, which are the (i) de novo synthesis pathway (ii) the Preiss–Handler, and (iii) the NAD+-salvage pathway. Each pathway uses different precursor molecules and enzymes for the synthesis of NAD+. The precursor molecules surrounded by boxes are obtained from the diet. Similarly, three NAD+-consuming pathways have been identified and they include the (i) sirtuins (SIRTs) (ii) the PARPs, and (iii) the cADPR synthases known as CD38 and CD157, which are reported to exist both intra- and extracellularly (only depicted as extracellularly in the figure). NAD+ levels are further regulated by cellular redox reactions involved in cellular respiration, where NAD+ plays a role as a coenzyme. Enzymes of glycolysis reduce NAD+ in the cytoplasm, whereas the TCA cycle enzymes reduce additional NAD+ molecules in the mitochondria. Reducing equivalents of cytoplasmic NAD+ are then transferred to the mitochondrion through the G3P and MAS enzymes, ultimately reaching the electron transport chain complexes, where they get oxidized to generate the proton gradient necessary for ATP production. Another important factor regulating NAD+ not depicted in this figure is the circdian regulation of NAD+ by the circadian genes. cADPR, cyclic ADP ribose; G3P, glycerol-3-phoshate; CD38/157, ADP ribosyl cyclase/cyclic ADP ribose hydrolase 38/157; ETC, electron transport chain; MAS, malate–aspartate shuttle; NA, nicotinic acid; NAAD, nicotinic acid adenine dinucleotide; NAD+, nicotinamide adenine dinucleotide (oxidized form); NADH, nicotinamide adenine dinucleotide (reduced form); NADSYN, NAD synthetase; NAM, nicotinamide; NAMN, nicotinic acid mononucleotide; NAMPT, nicotinamide phosphoribosyltransferase; NAPRT, nicotinate phosphoribosyltransferase; NMN, nicotinamide mononucleotide; NMNAT, nicotinamide mononucleotide adenylyl transferase; NR, nicotinamide riboside; NRK, nicotinamide riboside kinase; PARPs, poly-ADP ribose transferases; QA, quinolinic acid; QPRT, quinolinate phosphoribosyl transferase; TCA cycle, tricarboxylic acid cycle; Trp, tryptophan.

Possible Homo sapiens genes, matched automatically to the figure's text: QPRT, NAPRT, SIRT1, SIRT6, SIRT7, NAMPT, NMNAT2, SIRT2, SIRT3, SIRT4, SIRT5, NRK, NMNAT3, CD38
